Organism: Pseudomonas fluorescens (strain ATCC BAA-477 / NRRL B-23932 / Pf-5)

Sub-pathway: CO(2) and NH(3) from urea (urease route)
Step 1 of 1: Urease subunit gamma, gene ureA (PFL_0635), UniProt Q4KJ06, EC 3.5.1.5
  urea + 2 H2O + H(+) = hydrogencarbonate + 2 NH4(+) [RHEA:20557]
  Location: Cytoplasm
  Evidence for the pathway: by sequence model
Step 1 of 1: Urease subunit beta, gene ureB (PFL_0632), UniProt Q4KJ09, EC 3.5.1.5
  urea + 2 H2O + H(+) = hydrogencarbonate + 2 NH4(+) [RHEA:20557]
  Location: Cytoplasm
  Evidence for the pathway: by sequence model
Step 1 of 1: Urease subunit alpha, gene ureC (PFL_0631), UniProt Q4KJ10, EC 3.5.1.5
  urea + 2 H2O + H(+) = hydrogencarbonate + 2 NH4(+) [RHEA:20557]
  Cofactors: Ni cation
  Location: Cytoplasm
  Evidence for the pathway: by sequence model

Pathway: urea degradation (nitrogen metabolism) in Pseudomonas fluorescens (strain ATCC BAA-477 / NRRL B-23932 / Pf-5).
